HAUS5: pathway-derived functional interactions
Reactome functional interaction network. Organism: Homo sapiens.

HAUS5 acts on [catalysis] RAB8A.
HAUS5 is acted on by [activation] SEPTIN2.
HAUS5 is acted on by [catalysis, same complex, shared input] PLK1.
HAUS5 is functionally linked, without direction, to [same complex, shared input] AHI1, AJUBA, B9D1, B9D2, BORA, C2CD3, CC2D2A, CEP164, CEP83, CEP89, FBF1, HMMR, MARK4, MKS1, MZT1, MZT2A, MZT2B, NEDD1, NME7, NPHP1, NPHP4, NUMA1, RAB11A, RAB3IP, RPGRIP1L, SCLT1, TCTN1, TCTN2, TCTN3, TMEM216, TMEM67, TPX2, TTBK2, TUBG1, TUBG2, TUBGCP2, TUBGCP3, TUBGCP4, TUBGCP5, TUBGCP6.
HAUS5 is functionally linked, without direction, to [same complex] ACTR1A, AKAP9, ALMS1, AURKA, CCP110, CDK1, CDK5RAP2, CEP131, CEP135, CEP152, CEP162, CEP192, CEP250, CEP290, CEP41, CEP43, CEP57, CEP63, CEP70, CEP72, CEP76, CEP78, CEP97, CETN2, CKAP5, CLASP1, CNTRL, CPAP, CSNK1D, CSNK1E, DCTN1, DCTN2, DCTN3, DYNC1H1, DYNC1I2, DYNLL1, HAUS1, HAUS2, HAUS3, HAUS4, HAUS6, HAUS7, HAUS8, HSP90AA1, IQCB1, KIF24, MAPRE1, NDE1, NEK2, NINL, ODF2, OFD1, PAFAH1B1, PCM1, PCNT, PLK4, PPP2R1A, PRKACA, PRKAR2B, SDCCAG8, SFI1, SSNA1, TUBA1A, TUBA4A, TUBB, TUBB4A, TUBB4B, YWHAE, YWHAG.